galactosyl-(glucosyl)2-(heptosyl)3-Kdo2-lipid A-bisphosphate (cpd26543) in ModelSEED biochemistry

formula C149H260N2O78P4, charge -10, mass 3460.0; SMILES CCCCCCCCCCCCCC(=O)O[C@H](CCCCCCCCCCC)CC(=O)O[C@@H]1[C@@H](NC(=O)C[C@@H](CCCCCCCCCCC)OC(=O)CCCCCCCCCCC)[C@H](OC[C@H]2O[C@H](OP(=O)([O-])[O-])[C@H](NC(=O)C[C@H](O)CCCCCCCCCCC)[C@@H](OC(=O)C[C@H](O)CCCCCCCCCCC)[C@@H]2O)O[C@H](CO[C@]2(C(=O)[O-])C[C@@H](O[C@]3(C(=O)[O-])C[C@@H](O)[C@@H](O)[C@@H]([C@H](O)CO)O3)[C@@H](O[C@H]3O[C@H]([C@@H](O)CO)[C@@H](OP(=O)([O-])[O-])[C@H](O[C@@H]4O[C@H]([C@H](O)CO[C@H]5O[C@H]([C@@H](O)CO)[C@@H](O)[C@H](O)[C@@H]5O)[C@@H](OP(=O)([O-])[O-])[C@H](O[C@H]5O[C@H](CO[C@H]6O[C@H](CO)[C@H](O)[C@H](O)[C@H]6O)[C@@H](O)[C@H](O[C@H]6O[C@H](CO)[C@@H](O)[C@H](O)[C@H]6O)[C@H]5O)[C@@H]4O)[C@@H]3O)[C@@H]([C@H](O)CO)O2)[C@H]1OP(=O)([O-])[O-]; InChIKey SCHCLYNSYWDAGC-VWENBBQTSA-D

Synonyms: Rb2 LPS; galactosyl-(glucosyl)2-(heptosyl)3-Kdo2-lipid A-bisphosphate (E. coli)

MetaCyc CPD0-937

Formed in:
- galactosyl-glucosyl-(heptosyl)3-Kdo2-lipid A-bisphosphate + UDP-GLUCOSE <=> UDP + H+ + galactosyl-(glucosyl)2-(heptosyl)3-Kdo2-lipid A-bisphosphate (rxn26113, EC 2.4.1.44)
- UDP-glucose + galactosyl-glucosyl-(heptosyl)3-Kdo2-lipid A-bisphosphate <=> UDP + H+ + galactosyl-(glucosyl)2-(heptosyl)3-Kdo2-lipid A-bisphosphate (rxn37437, EC 2.4.1.44, 2.4.1.73)
Consumed in:
- galactosyl-(glucosyl)2-(heptosyl)3-Kdo2-lipid A-bisphosphate + UDP-GLUCOSE <=> UDP + H+ + galactosyl-(glucosyl)3-(heptosyl)3-Kdo2-lipid A-bisphosphate (rxn26115, EC 2.4.1.58)
- UDP-glucose + galactosyl-(glucosyl)2-(heptosyl)3-Kdo2-lipid A-bisphosphate <=> UDP + H+ + galactosyl-(glucosyl)3-(heptosyl)3-Kdo2-lipid A-bisphosphate (rxn37438, EC 2.4.1.58)